calmegin
KEGG ortholog K09551
Symbol: CLGN

Functional classification:
- KEGG Orthology (KO) > Brite Hierarchies > Protein families: genetic information processing > Chaperones and folding catalysts
- KEGG Orthology (KO) > Brite Hierarchies > Protein families: signaling and cellular processes > Lectins
- Chaperones and folding catalysts > Other chaperones and cochaperones > Calnexin / calreticulin
- Lectins > Calnexin / calreticulin

Genes in model organisms:
- Homo sapiens (human): CLGN
- Mus musculus (house mouse): Clgn
- Rattus norvegicus (rat): Clgn
- Danio rerio (zebrafish): clgn

References:
- Yamaguchi R et al. Aberrant distribution of ADAM3 in sperm from both angiotensin-converting enzyme (Ace)- and calmegin (Clgn)-deficient mice. Biol Reprod 75:760-6 (2006) PMID:16870943
